Asbestos, Serpentine
Oryctolagus cuniculus, Comparative Toxicogenomics Database, MeSH D017632

Asbestos, Serpentine results in increased expression of protein:
- PLAUR (PMID 10536123)
